Reaction: dopa + H2O2 = Acceptor + 2 H2O
Not balanced or not checked.
Compounds:
- dopa (MNXM167658; chebi:49168), C9H11NO4, charge 0, SMILES NC(CC1=CC=C(O)C(O)=C1)C(=O)O
- H2O2 (MNXM732620; chebi:16240), H2O2, charge 0, SMILES [H]OO[H]
- Acceptor (MNXM8975; keggC:C00028)
- H2O (WATER; mnx:WATER), H2O, charge 0, SMILES [H]O[H]

The same reaction in each source database:
- SABIO-RK: H2O2 + DL-Dopa = 2 H2O + Oxidized donor

Names: peroxidase
EC numbers: 1.11.1.7 (peroxidase)
Source identifiers: SABIO-RK 7655
MetaNetX MNXR133409
